# cysteine protease avirulence protein AvrPphB
KEGG ortholog K13440
Symbol: avrPphB
EC: 3.4.22.-

[Pathways]
- Plant-pathogen interaction (map04626)

[Functional classification]
- KEGG Orthology (KO) > Brite Hierarchies > Protein families: metabolism > Peptidases and inhibitors
- Peptidases and inhibitors > Cysteine peptidases > Family C58

[References]
- Tampakaki AP et al. Molecular determinants required for the avirulence function of AvrPphB in bean and other plants. Mol Plant Microbe Interact 15:292-300 (2002) doi:10.1094/MPMI.2002.15.3.292
- Shao F et al. A Yersinia effector and a Pseudomonas avirulence protein define a family of cysteine proteases functioning in bacterial pathogenesis. Cell 109:575-88 (2002) doi:10.1016/S0092-8674(02)00766-3
- Jenner C et al. Gene-for-gene interactions between Pseudomonas syringae pv. phaseolicola and Phaseolus. Mol Plant Microbe Interact 4:553-62 (1991) PMID:1666524
